A KEGG ortholog group

## Reactions catalysed
3-[(3aS,4S,5R,7aS)-5-Hydroxy-7a-methyl-1-oxooctahydro-1H-inden-4-yl]-3-hydroxypropanoyl-CoA <=> 3-[(3aS,4S,5R,7aS)-5-Hydroxy-7a-methyl-1-oxooctahydro-1H-inden-4-yl]-3-oxopropanoyl-CoA (R13478)

## Pathways
Steroid degradation (map00984)
Microbial metabolism in diverse environments (map01120)

Name of this ortholog: 3-hydroxyl acyl-CoA dehydrogenase
KEGG ortholog K28225
Symbol: scdE
EC: 1.1.-.-

## Genes in model organisms
Mycobacterium tuberculosis H37Rv: Rv3548c

## Cross-references
COG: COG1028

## References
Horinouchi M et al. Gene encoding the hydrolase for the product of the meta-cleavage reaction in testosterone degradation by Comamonas testosteroni. Appl Environ Microbiol 69:2139-52 (2003) PMID:12676694
Horinouchi M et al. Steroid Degradation in Comamonas testosteroni TA441: Identification of the Entire  beta-Oxidation Cycle of the Cleaved B Ring. Appl Environ Microbiol 85 (2019) doi:10.1128/AEM.01204-19
